Pathway: 2-deoxy-D-ribose 1-phosphate degradation
Organism: Mus musculus (Mouse)

Class: Carbohydrate degradation

Sub-pathway: D-glyceraldehyde 3-phosphate and acetaldehyde from 2-deoxy-alpha-D-ribose 1-phosphate
Step 2 of 2: Deoxyribose-phosphate aldolase, gene Dera, UniProt Q91YP3, EC 4.1.2.4
  2-deoxy-D-ribose 5-phosphate = D-glyceraldehyde 3-phosphate + acetaldehyde [RHEA:12821]
  Location: Cytoplasm. Cytoplasmic granule. Nucleus
  Function: Catalyzes a reversible aldol reaction between acetaldehyde and D-glyceraldehyde 3-phosphate to generate 2-deoxy-D-ribose 5-phosphate. Participates in stress granule (SG) assembly. May allow ATP production from extracellular deoxyinosine in conditions of energy deprivation.
